Possible Homo sapiens genes, matched automatically to the figure's text: TNF, TLR3, TLR4, TRADD, RIPK1, RIPK3, MLKL

Caption: Main receptors engaged to RIPK1 signaling are TNFR1, TLR3 and TLR4 (via TRIF pathway) and interferon receptors. TNFR stimulation recruits TRADD and RIPK1 thus leading to the formation of membrane bound complex I and subsequent NF-kB activation. At this step, NF-kB triggers transcription of proinflammatory (i.e. TNF and pro-IL1β) and survival factors (i.e. cFLIP; not shown). Deubiquitination of Complex I induces the formation of Complex II, which may induce apoptosis through activation of caspase-8 (Cas-8). However, under conditions of caspase-8 inhibition, which can be induced by the pan-caspase inhibitor zVAD-fmk (zVAD), a cell death-related platform called necrosome is formed. Necrosome formation is also associated to stimulation of TLR3, TLR4, and IFNAR through interaction and further oligomerization of RIPK1 and RIPK3, a process also requiring reduced caspase-8 activity. Necrosome formation induces the phosphorylation of MLKL, which then disrupts membrane integrity to cause necroptosis. This process can be prevented by kinase inhibitors of RIPK3, like GSK´872. Necroptosis is accompanied by concomitant release of danger-associated molecular patterns (DAMPS), which may amplify the inflammatory response through stimulation of pattern recognition receptors, including the ones depicted in the figure. In absence of RIPK1, necrosome formation (RIPK3 oligomerization) is achieved without the need of caspase-8 inhibition. Necrosome formation is inherently associated to strong inflammatory response, which can be partially prevented by RIPK3 kinase inhibition
Paper: RIPK1 is a critical modulator of both tonic and TLR-responsive inflammatory and cell death pathways in human macrophage differentiation. Julian Buchrieser, et al. Cell Death Dis. 2018 Oct;9(10):973. PMC6155173, F5
Pathway figure: RIPK1 is a critical modulator of both tonic and TLR-responsive inflammatory and cell death pathways in human macrophage differentiation
